network_layout_ginsim (GINsim logical model, repository sysbio-curie/met_model)


Species
- AdhJunc: levels 0-1. SRC can drive the phosphorylation and destabilization of Adherens Junction, formed by E-cadherin and Bcatenin (Ortiz 2021)
- PI3K_AKT: levels 0-1. TGFB1 treatment induces AKT and ERK pathways (Medici 2006).  EGF(RTKs) can induce AKT signaling independently of PYK2 activity (Verma 2015).
- AP1: levels 0-1. Fra-1 dimerizes with Jun proteins to form the activator protein 1 (AP-1) TF (Bakiri 2015)
- BCAT_TCF: levels 0-1. BCAT_TCF represents BCAT complex with TCF4. GSK3 inhibitis freed BCAT (Ding 2005). Perturbed Adherin Juncitons free Bcat_TCF4 to act as TF (Ortiz 2021). miR200 which represses both CTNBB1 and TCF4 (Addison 2021, Su 2012)
- BMP: levels 0-1; fixed. ligand.
- ECAD: levels 0-1. EMT-TFs SNAI1, SNAI2, ZEB1 and ZEB2 suppress E-cadherin (Addison 2021, Gonzalez 2014)
- avB3: levels 0-1. ZEB2 is proposed as a repressor and shown to bind to the promoter of aV integrin (Tang 2022). miR200 was shown to decrease cell surface expression of aVB3 integrin (Kariya 2021)
- ERK: levels 0-1. TGFB needs SRC and FAK to activate ERK (because along with intergin B3 they mediate the binding to GRB2 to TGFBR which allows ERK activation) (Galliher 2007, Wendt 2009), while EGF(RTKs) depens on PYK2 to activate ERK pathway and SRC is proposed to act upstream (Verma 2015).
- TGFB: levels 0-1; fixed. ligand
- GRHL2: levels 0-1. ZEB1 represses GRHL2 directly (Cieply 2013). GRHL2 and P63 form a positive feedback loop and the inhibition of one results in the inhibition of the other (Mehrazarin 2015); GRHL2 has been shown to be downregulated by p63 loss in diverse systems (Latil 2017, Yoh 2016).
- GSK3: levels 0-1. AKT and ERK phosphorylate GSK3 and degrade it (Ding 2005)
- ID: levels 0-1. Represent ID2 and ID3. TGFB inhibits and BMP induces in SMAD dependent manner (Kowanetz 2004)
- JNK: levels 0-1. ERK2 induced  Dock10-Rac1-JNK signaling axis during EMT (Shin 2019). TGFBR-Dab2-TAK1 activates JNK signaling (Hocevar 2005)
- MMP2: levels 0-1. ZEB1 induces MMP2 (Bae 2013);  direct induction by TWIST (Lu 2018).
- NFKB: levels 0-1. TAB1:TAK1:IKKβ:NF-κB signaling axis in malignant cells (Neil 2008) and by AKT (Julien 2007)
- SMAD2_3: levels 0-1. canonical pathway
- SMAD5: levels 0-1. canonical pathway
- SNAI1: levels 0-1. TGFB-SMAD (Thuault 2008) cooperation with MAPK-activated RREB1 (Su 2020). GSK3 inhibition of SNAI1 (Zhou 2004), miR15 represses SNAI1 (Fazilaty 2019)
- SNAI2: levels 0-1. Direct bidning by NFKB (Pires 2017), SMAD in cooperation with HMGA2 (Li 2014), TWIST (Casas 2011). GS3K inhibitis SNAI2 (Kao 2014), miR200 inhibits SNAI2 (Addison 2021)
- TGFBR: levels 0-1. ligand-receptor and autocrine signal. SMAD7 which destabilizes TGFBR (Fan 2022)
- TightJunc: levels 0-1. Claudin1 is a major component of Tight Junctions (Martinez-Estrada 2006)
- P63: levels 0-1. GRHL2 directly induces p63 (Mehrazarin 2015). SMAD3 and SNAI1 inhibit CEPBa, an activator of P63 (Lourenco 2020, Higashikawa 2007)
- TWIST: levels 0-1. Activation: Direct binding of NFkB (Pires 2017)  and STAT3 (Lo 2007). Repression: ID inhibtion of TWIST1 (Peinado 2007). SNAI1 direct binding (Tran 2013), OVOL2  direct binding (Wang 2017)
- VIM: levels 0-1. Direct by ZEB2 (Nam 2012), and BCAT (Gilles 2003)
- ZEB1: levels 0-1. Activation: Direct binding of Bcat/TCF4 (Sánchez-Tilló 2011), downstream of ERK (Sinh 2017), SNAI1 (Dave 2011). Repression: direct by miR200 (Korpal 2008), miR205 (Tran 2013), OVOL2 (Roca 2013), OVOL1 (Xu 2019), GRHL2 (Cieply 2012)
- ZEB2: levels 0-1. Activation: Fra1/AP1 direct binding to the promoter(Bakiri 2015), direct binding of NFkB (Pires 2017) . Repression: direct by miR200 (Korpal 2008), miR205 (Tran 2013). OVOL2 has been shown to directly repress ZEB2 in non-cancer systems by binding to its promoter (Watanabe 2014, Kitazawa 2016) and OVOL2 induction causes ZEB2 is inhibition (Watanabe 2014, Roca 2013)
- miR200: levels 0-1. Activation: direct binding by GRHL2 (Chung 2016). Repression: Direct by SNAI2 (Ding 2013), SNAI1 (Moes 2012), ZEB1/2 (Bracken 2008), TWIST1 (Wiklund 2011)
- TGFB_T: levels 0-1. Direct binding by Fra-AP1 (Bakiri 2015)
- PRRX1: levels 0-1. PRRX1 is induced under BMP2 or TGFB1 (Ocana 2012), direct repression by SNAI1 (Fazilaty 2019)
- STAT3: levels 0-1. PYK2 induces STAT3 (Gil-Henn 2023); SCR dependent activation of EGFR (RTKs) activates STAT3 (Wendt 2014)
- OVOL1: levels 0-1. OVOL1 is induced by BMP7 - SMAD1,5,8 signaling axis (Kowanetz 2004)
- miR205: levels 0-1. Direct activartion by p63 (Tran 2013). Repression: TWIST1 (Wiklund 2010)
- BMPR: levels 0-1. ligand-receptor. aBMP represents autocrine signaling
- NCAD: levels 0-1. ZEB1 or ZEB2 induce Ncad (Addison 2021)
- GF: levels 0-1; fixed. ligand.
- RTKs: levels 0-1. General node for RTKss. Activated by GF inputs; TWIST can induce PDGFR AND ligand of PDGFR (Eckert 2011)
- MT1_MMP: levels 0-1. MT1-MMP is activated by Bcat-TCF4 (Hlubek 2004).
- aTGFB: levels 0-1. MT1_MMP interact with av integrins to liberate TGFB1 ligand from its inactive form; proteases as MMP2 can also free TGFB1 (Mamuya 2012, Deng 2024).  MT1-MMP is needed to activate MMP2 (Gifford 2019).
- SRC: levels 0-1. TGFB induces SRC (Yakymovych 2022). RTKss activate SRC (Eckert 2011, Zhao 2017)
- PYK2: levels 0-1. TGFB induces PYK2 via SMAD and SRC (Wendt 2013). PYK2 forms a positive feedback loop through PYK2->STAT3->cMET(RTKs)->PYK2 (Verma 2015)
- FAK_SRC: levels 0-1. SRC regulates FAK (Ortiz 2021)
- miR182: levels 0-1. TGFB induces miR182 through SMAD pathway (Yu 2016)
- SMAD7: levels 0-1. OVOL1 increases SMAD7 transcript and protein stabilization (Fan 2022). miR182 binds to SMAD7 transcript (Yu 2016)
- aBMP: levels 0-1. autocrine BMP7 signal
- FRA1: levels 0-1. Induced by ERK (Shin 2010)
- JUN: levels 0-1. canonical pathway
- mBMP: levels 0-1. P63 induces BMP7 expression (Balboni 2013)
- OVOL2: levels 0-1. Direct binding to promoter by GRHL2 (Aue 2015, Wang 2023). ZEB1 inhibition (Roca 2013); direct interaction has been proven in mice (Hong 2015)
- miR15: levels 0-1. PRRX1 induces miR15 (Fazilaty 2019)
- Claudin1: levels 0-1. SNAI1/2 repress Claudin 1 (Martinez-Estrada 2006)

Logical rules
- AdhJunc: level 1 if ECAD and not SRC; otherwise 0
   inputs: ECAD (activates), SRC (inhibits)
- PI3K_AKT: level 1 if TGFBR or RTKs; otherwise 0
   inputs: RTKs (activates), TGFBR (activates)
- AP1: level 1 if FRA1 and JUN; otherwise 0
   inputs: FRA1 (activates), JUN (activates)
- BCAT_TCF: level 1 if not AdhJunc and not GSK3 and not miR200; otherwise 0
   inputs: GSK3 (inhibits), AdhJunc (inhibits), miR200 (inhibits)
- ECAD: level 1 if not SNAI1 and not SNAI2 and not ZEB1 and not ZEB2; otherwise 0
   inputs: SNAI1 (inhibits), ZEB1 (inhibits), SNAI2 (inhibits), ZEB2 (inhibits)
- avB3: level 1 if ZEB2 and not miR200; otherwise 0
   inputs: miR200 (inhibits), ZEB2 (activates)
- ERK: level 1 if (PYK2 and SRC and RTKs) or (FAK_SRC and TGFBR); otherwise 0
   inputs: FAK_SRC (activates), RTKs (activates), PYK2 (activates), TGFBR (activates), SRC (activates)
- GRHL2: level 1 if P63 and not ZEB1; otherwise 0
   inputs: P63 (activates), ZEB1 (inhibits)
- GSK3: level 1 if not ERK and not PI3K_AKT; otherwise 0
   inputs: ERK (inhibits), PI3K_AKT (inhibits)
- ID: level 1 if SMAD5 and not SMAD2_3; otherwise 0
   inputs: SMAD5 (activates), SMAD2_3 (inhibits)
- JNK: level 1 if ERK or TGFBR; otherwise 0
   inputs: ERK (activates), TGFBR (activates)
- MMP2: level 1 if ZEB1 or TWIST; otherwise 0
   inputs: TWIST (activates), ZEB1 (activates)
- NFKB: level 1 if TGFBR or PI3K_AKT; otherwise 0
   inputs: PI3K_AKT (activates), TGFBR (activates)
- SMAD2_3: level 1 if TGFBR; otherwise 0
   inputs: TGFBR (activates)
- SMAD5: level 1 if BMPR; otherwise 0
   inputs: BMPR (activates)
- SNAI1: level 1 if SMAD2_3 and ERK and not miR15 and not GSK3; otherwise 0
   inputs: ERK (activates), miR15 (inhibits), GSK3 (inhibits), SMAD2_3 (activates)
- SNAI2: level 1 if (NFKB or SMAD2_3 or TWIST) and not GSK3 and not miR200; otherwise 0
   inputs: TWIST (activates), NFKB (activates), GSK3 (inhibits), miR200 (inhibits), SMAD2_3 (activates)
- TGFBR: level 1 if (TGFB or aTGFB) and not SMAD7; otherwise 0
   inputs: aTGFB (activates), SMAD7 (inhibits), TGFB (activates)
- TightJunc: level 1 if Claudin1; otherwise 0
   inputs: Claudin1 (activates)
- P63: level 1 if GRHL2 and not SMAD2_3 and not SNAI1; otherwise 0
   inputs: SNAI1 (inhibits), GRHL2 (activates), SMAD2_3 (inhibits)
- TWIST: level 1 if (NFKB or STAT3) and not SNAI1 and not ID and not OVOL2; otherwise 0
   inputs: SNAI1 (inhibits), NFKB (activates), STAT3 (activates), ID (inhibits), OVOL2 (inhibits)
- VIM: level 1 if BCAT_TCF or ZEB2; otherwise 0
   inputs: BCAT_TCF (activates), ZEB2 (activates)
- ZEB1: level 1 if (ERK or SNAI1 or AP1 or BCAT_TCF) and not miR200 and not miR205 and not OVOL1 and not OVOL2 and not GRHL2; otherwise 0
   inputs: ERK (activates), SNAI1 (activates), miR205 (inhibits), BCAT_TCF (activates), OVOL1 (inhibits), miR200 (inhibits), GRHL2 (inhibits), AP1 (activates), OVOL2 (inhibits)
- ZEB2: level 1 if (NFKB or AP1) and not miR200 and not miR205 and not OVOL2; otherwise 0
   inputs: miR205 (inhibits), NFKB (activates), miR200 (inhibits), AP1 (activates), OVOL2 (inhibits)
- miR200: level 1 if GRHL2 and not (ZEB1 or ZEB2 or SNAI1 or SNAI2 or TWIST); otherwise 0
   inputs: TWIST (inhibits), SNAI1 (inhibits), ZEB1 (inhibits), GRHL2 (activates), SNAI2 (inhibits), ZEB2 (inhibits)
- TGFB_T: level 1 if AP1; otherwise 0
   inputs: AP1 (activates)
- PRRX1: level 1 if TGFBR and not SNAI1; otherwise 0
   inputs: SNAI1 (inhibits), TGFBR (activates)
- STAT3: level 1 if PYK2 or (RTKs and SRC); otherwise 0
   inputs: RTKs (activates), PYK2 (activates), SRC (activates)
- OVOL1: level 1 if SMAD5; otherwise 0
   inputs: SMAD5 (activates)
- miR205: level 1 if P63 and not TWIST; otherwise 0
   inputs: P63 (activates), TWIST (inhibits)
- BMPR: level 1 if BMP or aBMP; otherwise 0
   inputs: BMP (activates), aBMP (activates)
- NCAD: level 1 if ZEB1 or ZEB2; otherwise 0
   inputs: ZEB1 (activates), ZEB2 (activates)
- RTKs: level 1 if GF or TWIST; otherwise 0
   inputs: TWIST (activates), GF (activates)
- MT1_MMP: level 1 if BCAT_TCF; otherwise 0
   inputs: BCAT_TCF (activates)
- aTGFB: level 1 if TGFB_T and (MT1_MMP or (MMP2 and avB3)); otherwise 0
   inputs: TGFB_T (activates), avB3 (activates), MMP2 (activates), MT1_MMP (activates)
- SRC: level 1 if TGFBR or RTKs; otherwise 0
   inputs: RTKs (activates), TGFBR (activates)
- PYK2: level 1 if (TGFBR and SRC and SMAD2_3) or (STAT3 and RTKs); otherwise 0
   inputs: RTKs (activates), STAT3 (activates), TGFBR (activates), SRC (activates), SMAD2_3 (activates)
- FAK_SRC: level 1 if SRC; otherwise 0
   inputs: SRC (activates)
- miR182: level 1 if SMAD2_3; otherwise 0
   inputs: SMAD2_3 (activates)
- SMAD7: level 1 if (SMAD2_3 and not miR182) or OVOL1; otherwise 0
   inputs: miR182 (inhibits), OVOL1 (activates), SMAD2_3 (activates)
- aBMP: level 1 if mBMP; otherwise 0
   inputs: mBMP (activates)
- FRA1: level 1 if ERK; otherwise 0
   inputs: ERK (activates)
- JUN: level 1 if JNK; otherwise 0
   inputs: JNK (activates)
- mBMP: level 1 if P63; otherwise 0
   inputs: P63 (activates)
- OVOL2: level 1 if GRHL2 and not ZEB1; otherwise 0
   inputs: ZEB1 (inhibits), GRHL2 (activates)
- miR15: level 1 if PRRX1; otherwise 0
   inputs: PRRX1 (activates)
- Claudin1: level 1 if not SNAI1 and not SNAI2; otherwise 0
   inputs: SNAI1 (inhibits), SNAI2 (inhibits)